tRNA(Met) cytidine acetyltransferase
Rhea reaction RHEA:43788

Enzyme classification: EC 2.3.1.193, tRNA(Met) cytidine acetyltransferase
Equation: cytidine(34) in elongator tRNA(Met) + acetyl-CoA + ATP + H2O = N(4)-acetylcytidine(34) in elongator tRNA(Met) + ADP + phosphate + CoA + H(+)
Participants:
- cytidine(34) in elongator tRNA(Met): GENERIC:10693; reactive part CMP residue (CHEBI:82748, position 34)
- acetyl-CoA [acetyl-CoA(4−)]: CHEBI:57288; formula C23H34N7O17P3S, charge -4; SMILES CC(=O)SCCNC(=O)CCNC(=O)[C@H](O)C(C)(C)COP(=O)([O-])OP(=O)([O-])OC[C@H]1O[C@@H](n2cnc3c(N)ncnc32)[C@H](O)[C@@H]1OP(=O)([O-])[O-]
- ATP [ATP(4−)]: CHEBI:30616; formula C10H12N5O13P3, charge -4; SMILES Nc1ncnc2c1ncn2[C@@H]1O[C@H](COP(=O)([O-])OP(=O)([O-])OP(=O)([O-])[O-])[C@@H](O)[C@H]1O
- H2O [water]: CHEBI:15377; formula H2O, charge 0; SMILES O
- N(4)-acetylcytidine(34) in elongator tRNA(Met): GENERIC:10694; reactive part N(4)-acetylcytidine 5'-phosphate residue (CHEBI:74900, position 34)
- ADP [ADP(3−)]: CHEBI:456216; formula C10H12N5O10P2, charge -3; SMILES Nc1ncnc2c1ncn2[C@@H]1O[C@H](COP(=O)([O-])OP(=O)([O-])[O-])[C@@H](O)[C@H]1O
- phosphate [hydrogenphosphate]: CHEBI:43474; formula HO4P, charge -2; SMILES O=P([O-])([O-])O
- CoA [coenzyme A(4−)]: CHEBI:57287; formula C21H32N7O16P3S, charge -4; SMILES CC(C)(COP(=O)([O-])OP(=O)([O-])OC[C@H]1O[C@@H](n2cnc3c(N)ncnc32)[C@H](O)[C@@H]1OP(=O)([O-])[O-])[C@@H](O)C(=O)NCCC(=O)NCCS
- H(+) [hydron]: CHEBI:15378; formula H, charge 1; SMILES [H+]
Reaction SMILES (left to right): *O[C@H]1[C@@H](O)[C@H](N2C=CC(N)=NC2=O)O[C@@H]1COP(*)(=O)[O-].CC(=O)SCCNC(=O)CCNC(=O)[C@H](O)C(C)(C)COP(=O)([O-])OP(=O)([O-])OC[C@H]1O[C@@H](N2C=NC3=C2N=CN=C3N)[C@H](O)[C@@H]1OP(=O)([O-])[O-].NC1=NC=NC2=C1N=CN2[C@@H]1O[C@H](COP(=O)([O-])OP(=O)([O-])OP(=O)([O-])[O-])[C@@H](O)[C@H]1O.[H]O[H]>>*O[C@H]1[C@@H](O)[C@H](N2C=CC(NC(C)=O)=NC2=O)O[C@@H]1COP(*)(=O)[O-].NC1=NC=NC2=C1N=CN2[C@@H]1O[C@H](COP(=O)([O-])OP(=O)([O-])[O-])[C@@H](O)[C@H]1O.O=P([O-])([O-])O.CC(C)(COP(=O)([O-])OP(=O)([O-])OC[C@H]1O[C@@H](N2C=NC3=C2N=CN=C3N)[C@H](O)[C@@H]1OP(=O)([O-])[O-])[C@@H](O)C(=O)NCCC(=O)NCCS.[H+]
Status: approved, chemically balanced.
Gene Ontology function: GO:0051392 tRNA cytidine N4-acetyltransferase activity
Cross-references: EcoCyc RXN0-5418; MetaCyc RXN0-5418
Specific form of: a cytidine in tRNA + acetyl-CoA + ATP + H2O = an N(4)-acetylcytidine in tRNA + ADP + phosphate + CoA + H(+) (RHEA:53876)

Enzymes curated in Swiss-Prot (26 proteins, 25 organisms):
- Escherichia coli (strain K12): tmcA, tRNA(Met) cytidine acetyltransferase TmcA (P76562; experimental; PMID:18668122, PMID:19322199)
- Thermococcus kodakarensis (strain ATCC BAA-918 / JCM 12380 / KOD1) (Pyrococcus kodakaraensis (strain KOD1)): tmcA, tRNA(Met) cytidine acetyltransferase TmcA (Q5JHC6; experimental; PMID:32555463)
- Actinobacillus pleuropneumoniae serotype 5b (strain L20): tmcA, tRNA(Met) cytidine acetyltransferase TmcA (A3N059; by sequence model)
- Aeropyrum pernix (strain ATCC 700893 / DSM 11879 / JCM 9820 / NBRC 100138 / K1): tmcA, tRNA(Met) cytidine acetyltransferase TmcA (Q9YBQ6; by sequence model)
- Citrobacter koseri (strain ATCC BAA-895 / CDC 4225-83 / SGSC4696): tmcA, tRNA(Met) cytidine acetyltransferase TmcA (A8ADB3; by sequence model)
- Haemophilus ducreyi (strain 35000HP / ATCC 700724): tmcA, tRNA(Met) cytidine acetyltransferase TmcA (Q7VLN6; by sequence model)
- Haemophilus influenzae (strain ATCC 51907 / DSM 11121 / KW20 / Rd): tmcA, tRNA(Met) cytidine acetyltransferase TmcA (P44140; by sequence model)
- Haloarcula marismortui (strain ATCC 43049 / DSM 3752 / JCM 8966 / VKM B-1809) (Halobacterium marismortui): tmcA, tRNA(Met) cytidine acetyltransferase TmcA (Q5V5M5; by sequence model)
- Haloferax volcanii (strain ATCC 29605 / DSM 3757 / JCM 8879 / NBRC 14742 / NCIMB 2012 / VKM B-1768 / DS2) (Halobacterium volcanii): tmcA, tRNA(Met) cytidine acetyltransferase TmcA (D4GW73; by sequence model)
- Idiomarina loihiensis (strain ATCC BAA-735 / DSM 15497 / L2-TR): tmcA, tRNA(Met) cytidine acetyltransferase TmcA (Q5QY69; by sequence model)
- Methanopyrus kandleri (strain AV19 / DSM 6324 / JCM 9639 / NBRC 100938): tmcA, tRNA(Met) cytidine acetyltransferase TmcA (Q8TYZ5; by sequence model)
- Nitrosococcus halophilus (strain Nc4): tmcA, tRNA(Met) cytidine acetyltransferase TmcA (D5C1K8; by sequence model)
- Pectobacterium atrosepticum (strain SCRI 1043 / ATCC BAA-672) (Erwinia carotovora subsp. atroseptica): tmcA, tRNA(Met) cytidine acetyltransferase TmcA (Q6D7Q9; by sequence model)
- Photorhabdus asymbiotica subsp. asymbiotica (strain ATCC 43949 / 3105-77) (Xenorhabdus luminescens (strain 2)): tmcA, tRNA(Met) cytidine acetyltransferase TmcA (C7BGY4; by sequence model)
- Pyrococcus abyssi (strain GE5 / Orsay): tmcA, tRNA(Met) cytidine acetyltransferase TmcA (Q9UZ78; by sequence model)
- Pyrococcus furiosus (strain ATCC 43587 / DSM 3638 / JCM 8422 / Vc1): tmcA, tRNA(Met) cytidine acetyltransferase TmcA (Q8U3G4; by sequence model)
- Saccharolobus islandicus (strain Y.G.57.14 / Yellowstone #1) (Sulfolobus islandicus): tmcA, tRNA(Met) cytidine acetyltransferase TmcA (C3N792; by sequence model)
- Saccharolobus solfataricus (strain ATCC 35092 / DSM 1617 / JCM 11322 / P2) (Sulfolobus solfataricus): tmcA2, tRNA(Met) cytidine acetyltransferase TmcA 2 (Q97U12; curator inference; PMID:32555463); tmcA1, tRNA(Met) cytidine acetyltransferase TmcA 1 (Q980C5; curator inference; PMID:32555463)
- Salmonella typhimurium (strain LT2 / SGSC1412 / ATCC 700720): tmcA, tRNA(Met) cytidine acetyltransferase TmcA (Q8ZN74; by sequence model)
- Shigella flexneri serotype 5b (strain 8401): tmcA, tRNA(Met) cytidine acetyltransferase TmcA (Q0T243; by sequence model)
- Thermococcus sp. (strain AM4): tmcA, tRNA(Met) cytidine acetyltransferase TmcA (B7R4L8; by sequence model)
- Thermofilum pendens (strain DSM 2475 / Hrk 5): tmcA, tRNA(Met) cytidine acetyltransferase TmcA (A1RY08; by sequence model)
- Vibrio cholerae serotype O1 (strain ATCC 39315 / El Tor Inaba N16961): tmcA, tRNA(Met) cytidine acetyltransferase TmcA (Q9KKJ5; by sequence model)
- Yersinia enterocolitica serotype O:8 / biotype 1B (strain NCTC 13174 / 8081): tmcA, tRNA(Met) cytidine acetyltransferase TmcA (A1JL12; by sequence model)
- Yersinia pestis (strain D106004): tmcA, tRNA(Met) cytidine acetyltransferase TmcA (D0JFM7; by sequence model)

Literature: PMID:19322199, PMID:18668122
